Type: protein
Organism: Homo sapiens

Targets:
[this protein] up-regulates NFKB1 by binding; target in NfKb-p65/p50. PMID 22075988
[this protein] up-regulates NfKb-p65/p50 (complex) by binding. PMID 22075988

Regulator: CASP8AP2
Identifier: Q9UKL3
Protein name: CASP8-associated protein 2